# PML
Type: protein
Organism: Homo sapiens
Identifier: P29590
Protein name: Protein PML

Targets:
PML up-regulates Apoptosis (phenotype) (indirect). PMID 15093545
PML up-regulates Cell_death (phenotype) (indirect). PMID 15093545
PML up-regulates the activity of SMAD2 by binding. PMID 15356634
PML up-regulates SMAD2 by binding. PMID 15356634
PML up-regulates the activity of SMAD3 by binding. PMID 15356634
PML up-regulates SMAD3 by binding. PMID 15356634
PML up-regulates ZFYVE9 by binding. PMID 15356634
PML is a component of KAT6A/PML (complex). PMID 23431171